Pathway: CTP biosynthesis via de novo pathway
Organism: Bradyrhizobium diazoefficiens (strain JCM 10833 / BCRC 13528 / IAM 13628 / NBRC 14792 / USDA 110)

Class: Pyrimidine metabolism

Sub-pathway: UDP from UMP (UMPK route)
Step 1 of 1: Uridylate kinase, gene pyrH (bll4859), UniProt Q89KP5, EC 2.7.4.22
  UMP + ATP = UDP + ADP [RHEA:24400]
  Regulation: Allosterically activated by GTP. Inhibited by UTP.
  Location: Cytoplasm
  Function: Catalyzes the reversible phosphorylation of UMP to UDP.
  Evidence for the pathway: by sequence model

Sub-pathway: CTP from UDP
Step 2 of 2: CTP synthase, gene pyrG (bll4805), UniProt Q89KU5, EC 6.3.4.2
  UTP + L-glutamine + ATP + H2O = CTP + L-glutamate + ADP + phosphate + 2 H(+) [RHEA:26426]
  L-glutamine + H2O = L-glutamate + NH4(+) [RHEA:15889]
  UTP + NH4(+) + ATP = CTP + ADP + phosphate + 2 H(+) [RHEA:16597]
  Regulation: Allosterically activated by GTP, when glutamine is the substrate; GTP has no effect on the reaction when ammonia is the substrate. The allosteric effector GTP functions by stabilizing the protein conformation that binds the tetrahedral intermediate(s) formed during glutamine hydrolysis. Inhibited by the product CTP, via allosteric rather than competitive inhibition.
  Function: Catalyzes the ATP-dependent amination of UTP to CTP with either L-glutamine or ammonia as the source of nitrogen. Regulates intracellular CTP levels through interactions with the four ribonucleotide triphosphates.
  Evidence for the pathway: by sequence model
